Reaction: 2,5-Anhydro-D-mannitol + H(+) + ATP = 2,5-Anhydro-D-mannitol 6-phosphate + ADP
Mass and charge balanced.

The same reaction in each source database:
- SABIO-RK: ATP + 2,5-Anhydro-D-mannitol = ADP + 2,5-Anhydro-D-mannitol 6-phosphate

Names: hexokinase
EC numbers: 2.7.1.1 (hexokinase)
Source identifiers: SABIO-RK 9575
MetaNetX MNXR133812
